# reduced-riboflavin:NAD+ oxidoreductase
KEGG reaction R09750

## Equation
Reduced riboflavin + NAD+ <=> Riboflavin + NADH + H+

## Compounds
  NAD+ (C00003, C21H28N7O14P2)
  NADH (C00004, C21H29N7O14P2)
  H+ (C00080, H)
  Riboflavin (C00255, C17H20N4O6)
  Reduced riboflavin (C01007, C17H22N4O6)

## Substrate-product pairs
  NAD+ / NADH (RC00001)
  Riboflavin / Reduced riboflavin (RC00126)

## Pathways
  Riboflavin metabolism (map00740)
  Metabolic pathways (map01100)

## Enzymes
  flavin reductase (NADH) (EC 1.5.1.36)
  riboflavin reductase [NAD(P)H] (EC 1.5.1.41)

## Orthologs
  flavin reductase (NADH) (hpaC, K00484)
  NAD(P)H-flavin reductase (fre, ubiB, K05368): E. coli fre
  flavin reductase (NADH) subunit 1 (nfr1, K22393)
  flavin reductase (NADH) subunit 2 (nfr2, K22394)
  4-hydroxyphenylacetate 3-hydroxylase, reductase component (C1-hpah, K23470)

## Cross-references
  RHEA: 31458
